deoxycholoyl-CoA:cholate CoA-transferase
KEGG reaction R07295

Equation:
Deoxycholoyl-CoA + Cholic acid <=> Deoxycholic acid + Choloyl-CoA

Compounds:
  Cholic acid (C00695, C24H40O5)
  Choloyl-CoA (C01794, C45H74N7O20P3S)
  Deoxycholic acid (C04483, C24H40O4)
  Deoxycholoyl-CoA (C15560, C45H74N7O19P3S)

Substrate-product pairs:
  Cholic acid / Choloyl-CoA (RC00014)
  Deoxycholic acid / Deoxycholoyl-CoA (RC00014)

Enzymes:
  3.1.2.27 choloyl-CoA hydrolase (EC 2.8.3.25)

Orthologs:
  bile acid CoA-transferase (baiF, K15871)

Cross-references:
  RHEA: 49439
